Rapamycin (PW126404)

Organism: Homo sapiens
Category: Signaling

Proteins:
5'-nucleotidase (NT5E, P21589); Prostaglandin G/H synthase 2 (PTGS2, P35354); Prostaglandin G/H synthase 1 (PTGS1, P23219); Solute carrier family 22 member 6 (SLC22A6, Q4U2R8)

Compounds and other labels in the diagram:
 (2Z)-2-aminobut-2-enoate; 1-Methylhistidine; 	 3,5,7,9,11,13,15-Heptaoxo-hexadecanoyl-[acp];  3-hydroxy-L-kynurenine;  4β-methyl-4α-carboxy-cholesta-8,24-dien-3β-ol; Acetaminophen; Arachidonic acid; Chlorophyll b; NAD; NADH; Organic halide; Prostaglandin E2; Protoporphyrin IX; tRNA(Ala)

Summary:
Rapamycin: This drug is known for its ability to inhibit the mTOR (mechanistic target of rapamycin) pathway, which plays a crucial role in regulating cell growth, proliferation, and survival. By inhibiting mTOR, rapamycin has been shown to extend lifespan in various model organisms and may improve health span by reducing age-related diseases.